MNXR205778: reaction in the MetaNetX namespace

Reaction: malonyl-CoA + 6 H(+) + NADPH = Malonyl-CoA semialdehyde + NADP(+) + H2O
Mass and charge balanced.
Compounds:
- malonyl-CoA (MNXM1106093; chebi:57384), C24H33N7O19P3S, charge -5, SMILES CC(C)(COP(=O)([O-])OP(=O)([O-])OC[C@H]1O[C@@H](N2C=NC3=C2N=CN=C3N)[C@H](O)[C@@H]1OP(=O)([O-])[O-])[C@@H](O)C(=O)NCCC(=O)NCCSC(=O)CC(=O)[O-]
- H(+) (MNXM1; mnx:PROTON), H, charge 1, SMILES [H+]
- NADPH (MNXM738702; chebi:57783), C21H26N7O17P3, charge -4, SMILES NC(=O)C1=CN([C@@H]2O[C@H](COP(=O)([O-])OP(=O)([O-])OC[C@H]3O[C@@H](N4C=NC5=C4N=CN=C5N)[C@H](OP(=O)([O-])[O-])[C@@H]3O)[C@@H](O)[C@H]2O)C=CC1
- Malonyl-CoA semialdehyde (MNXM1364253; chebi:177266), C24H38N7O18P3S, charge 0, SMILES CC(C)(COP(=O)(O)OP(=O)(O)OC[C@H]1O[C@@H](N2C=NC3=C2N=CN=C3N)[C@H](O)[C@@H]1OP(=O)(O)O)C(O)C(=O)NCCC(=O)NCCSC(=O)CC=O
- NADP(+) (MNXM5; chebi:58349), C21H25N7O17P3, charge -3, SMILES NC(=O)C1=CC=C[N+]([C@@H]2O[C@H](COP(=O)([O-])OP(=O)([O-])OC[C@H]3O[C@@H](N4C=NC5=C4N=CN=C5N)[C@H](OP(=O)([O-])[O-])[C@@H]3O)[C@@H](O)[C@H]2O)=C1
- H2O (WATER; mnx:WATER), H2O, charge 0, SMILES [H]O[H]

The same reaction in each source database:
- VMH HMR_9803: 2 h + Nicotinamide adenine dinucleotide phosphate - reduced + Malonyl-CoA => Water + Nicotinamide adenine dinucleotide phosphate + Malonyl-CoA semialdehyde
